Relations of Homo sapiens AQP9 in Recon X, through Pathway Commons
The pairs below are inferred automatically from reactions and complexes. Any citations are for those, not for the pair itself.

AQP9 catalyses a step that follows the step catalysed by AGMAT [PMID 9733774, 11804860, 11914032, 12096044, 15028567, 15465778 and 1 more]; ALDH1A1 [PMID 2296157, 6487654, 9733774, 12096044, 15987839, 16126913]; ALDH1A2 [PMID 2296157, 6487654, 9733774, 12096044, 15987839, 16126913]; ALDH1A3 [PMID 2296157, 6487654, 9733774, 12096044, 15987839, 16126913]; ALDH3A1 [PMID 2296157, 6487654, 9733774, 12096044, 15987839, 16126913]; ALDH3A2 [PMID 2296157, 6487654, 9733774, 12096044, 15987839, 16126913]; ALDH3B1 [PMID 2296157, 6487654, 9733774, 12096044, 15987839, 16126913]; ALDH3B2 [PMID 2296157, 6487654, 9733774, 12096044, 15987839, 16126913]; ALDH7A1 [PMID 2296157, 6487654, 9733774, 12096044, 15987839, 16126913]; ALDH9A1 [PMID 2296157, 6487654, 9733774, 12096044, 15987839, 16126913]; ARG1 [PMID 1008818, 9733774, 12096044, 16126913]; ARG2 [PMID 9144563, 9733774, 12096044, 16126913]; LDHA [PMID 2440048, 9733774, 11377399, 12096044, 15240094, 16126913]; LDHAL6A [PMID 2440048, 9733774, 11377399, 12096044, 15240094, 16126913]; LDHAL6B [PMID 2440048, 9733774, 11377399, 12096044, 15240094, 16126913]; LDHB [PMID 2440048, 9733774, 11377399, 12096044, 15240094, 16126913]; PRDX6 [PMID 9733774, 10600166, 12096044, 16126913]; SLC14A2 [PMID 2490366, 8063771, 8559252, 8806637, 9341168, 9733774 and 8 more]; SLC16A3 [PMID 7835905, 8476015, 9425115, 9508842, 9649795, 9733774 and 9 more]; SLC16A7 [PMID 7835905, 8476015, 9425115, 9508842, 9649795, 9733774 and 9 more]; SLC16A8 [PMID 7835905, 8476015, 9425115, 9508842, 9649795, 9733774 and 9 more]; SLC5A1 [PMID 2490366, 8063771, 8559252, 8806637, 9341168, 9733774 and 8 more]; SLC5A5 [PMID 2490366, 8063771, 8559252, 8806637, 9341168, 9733774 and 8 more]; SLC7A9 [PMID 9733774, 12096044, 12739169, 16126913]; UEVLD [PMID 2440048, 9733774, 11377399, 12096044, 15240094, 16126913].
AQP9 catalyses a step that precedes the step catalysed by LDHA [PMID 9733774, 9927705, 12096044, 15987839, 16126913]; PRDX6 [PMID 9733774, 10600166, 12096044, 16126913]; SLC14A2 [PMID 2490366, 8063771, 8559252, 8806637, 9341168, 9733774 and 8 more]; SLC5A1 [PMID 2490366, 8063771, 8559252, 8806637, 9341168, 9733774 and 8 more]; SLC5A5 [PMID 2490366, 8063771, 8559252, 8806637, 9341168, 9733774 and 8 more].
AQP9 controls transport of the chemical (S)-lactate [PMID 9733774, 12096044, 16126913]; urea [PMID 7989337, 8647271, 9733774, 10564231, 11027599, 11573934 and 6 more].